Organism: Homo sapiens
Source: CollecTRI2
Regulator class: candidate transcription cofactor
Content: signed links from curated resources and from text mining of abstracts (ExTRI2); counts in brackets are statements of an increase or a decrease

Activated targets (6):
- CDH2 (cadherin 2): ExTRI2; PMID 32536059
- HIF1A (hypoxia inducible factor 1 subunit alpha): ExTRI2 (4 up, 0 down); PMID 33444648, 18775313, 22537386
- MCL1 (MCL1 apoptosis regulator, BCL2 family member): ExTRI2; PMID 34539989
- RNF111 (ring finger protein 111): ExTRI2 (2 up, 0 down); PMID 37024974
- TWIST1 (twist family bHLH transcription factor 1): ExTRI2; PMID 32536059
- VIM (vimentin): ExTRI2; PMID 32536059

Repressed targets (3):
- CDC45 (cell division cycle 45): ExTRI2; PMID 35920641
- CDH1 (cadherin 1): ExTRI2; PMID 32536059
- NFE2L2 (NFE2 like bZIP transcription factor 2): ExTRI2; PMID 33444648, 28115426

Targets with no sign in the literature, given a positive sign by the database's default rules (4):
- SKIL (SKI like proto-oncogene): ExTRI2; PMID 37024974
- MARK3 (microtubule affinity regulating kinase 3): ExTRI2; PMID 37094856
- IL6ST (interleukin 6 cytokine family signal transducer): ExTRI2; PMID 36257578
- JAK1 (Janus kinase 1): ExTRI2; PMID 36257578

Regulator: UBXN7 (UBX domain protein 7)
